Cbx6 (chromobox 6)
Mus musculus, TRRUST v2

Content: regulatory links found by sentence-based text mining and checked by hand

Repressed targets (1):
- Ccne1 (cyclin E1): PMID 22214847
